Category: Cholinergic/muscarinic
Organism: Homo sapiens
Source: HPMR, subsubclass

Members (5):
CHRM1, CHRM2, CHRM3, CHRM4, CHRM5